Automatic matches of the figure's words to Homo sapiens gene names (unchecked): JAK1, SOCS3, STAT1, ICAM1, STAT3

Caption: Mutations in the glycoprotein 130 (gp130) receptor lead to an imbalance in downstream signalling pathways. Detailed schematic view of the gp130 receptor structure shows tyrosine 757 (Y757) necessary for SH2 domain-containing cytoplasmic protein tyrosine phosphatase (SHP2) phosphorylation and suppressor of cytokine signalling (SOCS)-3 binding. A point mutation (Y757 → F757, tyrosine → phenylalanine) abolishes binding of SHP2 and SOCS3 (arrowhead 1) and leads to uncontrolled Janus kinase (JAK)/signal transducer and activator of transcription (STAT) activation with exaggerated STAT3 activation. As a consequence, proinflammatory pathways, that is nuclear factor-κB (NF-κB) activation, are promoted. The left side displays a truncated gp130 intracellular domain incapable of binding and activating the STAT1/3 pathway (arrowhead 2) from its membrane-distal phosphotyrosine residues. This mutant form is characterized by the substitution of Y765 by F765 and is truncated at the C-terminal side of amino acid 768. Deficient STAT1/3 signalling in this model is accompanied by enhanced signalling via the SHP2/MEK/extracellular signal-regulated kinase (ERK) pathway. ICAM, intercellular adhesion molecule-1. MEK, mitogen-activated protein kinase (MAPK)/ERK kinase.
Paper: Role of gp130-mediated signalling pathways in the heart and its impact on potential therapeutic aspects. P Fischer, et al. Br J Pharmacol. 2008 Mar;153(Suppl 1):S414-S427. PMC2268054, Figure 2
Pathway figure: Mutations in the glycoprotein 130 (gp130) receptor lead to an imbalance in downstream signalling pathways
